Relations between molecules in a Homo sapiens pathway from NCI Pathway Interaction Database.
The pairs below are inferred automatically from reactions and complexes. Any citations are for those, not for the pair itself.

- Ca ++ affects SLC9A3 [PMID 8617878, 10893221].
- GTP affects CDKN1B [PMID 9920882]; CIT [PMID 9697773, 12802051, 14595335, 18309323]; DIAPH1 [PMID 9482732, 10436006, 11278519, 12034774, 15866170, 17940061 and 2 more]; MAP2K4 [PMID 7600582, 7992057, 8910292, 9305638, 9889102, 10385525 and 10 more]; MAPK8 [PMID 7600581, 7600582, 7652575, 8805275, 8878481, 8910292 and 43 more]; PKN1 [PMID 9482732, 11238375, 16427251, 18713748]; PKN2 [PMID 9121475]; PLD1 [PMID 7812007, 7929302, 8692878, 10037681, 10589680, 10747870 and 7 more]; PLD2 [PMID 7513150, 7929302, 8530346, 9694811, 10037681, 10589680 and 10 more]; ROCK1 [PMID 8641286, 9482732, 10364236, 10769020, 11336673, 11779461 and 14 more]; ROCK2 [PMID 8641286, 9482732, 10364236, 14528298, 16601072, 17446864 and 3 more].
- sphingosine 1-phosphate affects MAPK8 [PMID 7600581, 7600582, 7652575, 8805275, 8910292, 9108083 and 18 more].
- Each of CFL1, DIAPH1 changes the state of ACTA1, MRTFA [PMID 10428028, 12034774, 12429848, 12732141, 17588931, 18025109].
- LIMK1 changes the state of CFL1 [PMID 8824278, 10436159, 10559936, 10613909, 10644754, 11018042 and 111 more].
- MAP2K4 changes the state of MAPK8 [PMID 7600581, 7600582, 7652575, 7839144, 7992057, 8137421 and 302 more].
- MAPK8 changes the state of JUN [PMID 1496019, 1922387, 7600582, 7652575, 7737130, 7744008 and 198 more].
- PIP5K1A changes the state of ARF6 [PMID 8632828, 9417041, 10556088, 11062263, 11342560, 11481345 and 5 more]; CDC42 [PMID 1429634, 1439791, 1956381, 8632828, 8798610, 8969170 and 68 more]; DVL1, DVL3, FZD5, LRP6, WNT3A [PMID 8632828, 10556088, 18772438, 19561074]; DVL2 [PMID 8632828, 9211928, 9367159, 9660759, 10556088, 11604140 and 21 more]; HRAS [PMID 1549362, 2116237, 2121370, 2833817, 7637787, 7935405 and 28 more]; INS [PMID 8632828, 10556088, 14585928]; IQSEC1 [PMID 8632828, 10556088, 21795701]; ITGAV, ITGB3, TLN1, VCL [PMID 8632828, 10556088]; PLD2 [PMID 7513150, 8530346, 8632828, 9694811, 10556088, 15282299]; PSD [PMID 8632828, 10556088, 18490450]; RRAS [PMID 8530488, 8632828, 9235929, 10556088, 10777492, 11812785 and 1 more]; SDC1, SDC2, SDCBP [PMID 8632828, 10556088, 16139226]; WASL [PMID 8625410, 8632828, 8643625, 9211928, 9883880, 10219243 and 22 more].
- PIP5K1B changes the state of ARF6 [PMID 8632828, 9417041, 10556088, 11342560, 11481345, 12925709 and 5 more]; CDC42 [PMID 1429634, 1439791, 1956381, 8632828, 8798610, 8969170 and 71 more]; DVL1, DVL3, FZD5, IQSEC1, ITGAV, ITGB3, LRP6, TLN1, VCL, WNT3A [PMID 8632828, 10556088, 12925709, 18772438, 19561074, 20559679 and 1 more]; DVL2 [PMID 8632828, 9211928, 9367159, 9660759, 10556088, 11604140 and 24 more]; HRAS [PMID 1549362, 2116237, 2121370, 2833817, 7637787, 7935405 and 33 more]; INS [PMID 8632828, 10556088, 12925709, 14585928, 18772438, 19561074 and 2 more]; PLD2 [PMID 7513150, 8530346, 8632828, 9694811, 10556088, 12925709 and 5 more]; PSD [PMID 8632828, 10556088, 12925709, 18490450, 18772438, 19561074 and 2 more]; RRAS [PMID 8530488, 8632828, 9235929, 10556088, 10777492, 11812785 and 6 more]; SDC1, SDC2, SDCBP [PMID 8632828, 10556088, 12925709, 16139226, 18772438, 19561074 and 2 more]; WASL [PMID 8625410, 8632828, 8643625, 9211928, 9883880, 10219243 and 25 more].
- PIP5K1C changes the state of ARF6 [PMID 8632828, 9417041, 10556088, 11342560, 11481345, 12925709 and 5 more]; CDC42 [PMID 1429634, 1439791, 1956381, 8632828, 8798610, 8969170 and 71 more]; DVL1, DVL3, FZD5, IQSEC1, ITGAV, ITGB3, LRP6, VCL, WNT3A [PMID 8632828, 10556088, 12925709, 18772438, 19561074, 20559679 and 1 more]; DVL2 [PMID 8632828, 9211928, 9367159, 9660759, 10556088, 11604140 and 24 more]; HRAS [PMID 1549362, 2116237, 2121370, 2833817, 7637787, 7935405 and 33 more]; INS [PMID 8632828, 10556088, 12925709, 14585928, 18772438, 19561074 and 2 more]; PLD2 [PMID 7513150, 8530346, 8632828, 9694811, 10556088, 12925709 and 5 more]; PSD [PMID 8632828, 10556088, 12925709, 18490450, 18772438, 19561074 and 2 more]; RRAS [PMID 8530488, 8632828, 9235929, 10556088, 10777492, 11812785 and 6 more]; SDC1, SDC2, SDCBP [PMID 8632828, 10556088, 12925709, 16139226, 18772438, 19561074 and 2 more]; TLN1 [PMID 8632828, 10556088, 12925709, 17965016, 18772438, 19561074 and 2 more]; WASL [PMID 8625410, 8632828, 8643625, 9211928, 9883880, 10219243 and 25 more].
- RHOA changes the state of CIT [PMID 9697773, 12802051, 14595335, 18309323]; DIAPH1 [PMID 9482732, 10436006, 11278519, 12034774, 15866170, 17940061 and 2 more]; PKN1 [PMID 9482732, 10753910, 11238375, 12783890, 16427251, 18713748 and 1 more]; PKN2 [PMID 9121475, 10753910, 12783890, 19723632]; PLD1, PLD2 [PMID 7929302, 10037681]; ROCK1 [PMID 8641286, 9482732, 10364236, 10769020, 11336673, 11779461 and 14 more]; ROCK2 [PMID 8641286, 9482732, 10364236, 14528298, 16601072, 17446864 and 3 more].
- ROCK1 changes the state of CDC42, PARD6A, PRKCZ [PMID 18267089]; ETV5 [PMID 1643657, 8858161, 9265657, 9456324, 18941185]; EZR [PMID 1643657, 8858161, 9265657, 9456324, 10893267, 10970850 and 54 more]; LIMK1 [PMID 10559936, 10652353, 11018042, 11784854, 12034774, 12123613 and 21 more]; LIMK2 [PMID 10652353, 11018042, 11171090, 12034774, 12123613, 12778124 and 12 more]; MSN [PMID 1643657, 8858161, 9265657, 9456324, 9516463, 10480873 and 30 more]; MYL2 [PMID 8662509, 8702756, 11307824, 14528298, 15882626, 16030252 and 2 more]; PIP5K1A, PIP5K1B, PIP5K1C [PMID 9529607, 10744700, 11877391, 14681219]; PTEN [PMID 15793569]; RDX [PMID 1643657, 8858161, 9265657, 9456324, 11146558, 14504278 and 19 more]; SLC9A1 [PMID 9707430, 12397581, 25578862, 27555478]; SLC9A3 [PMID 8617878, 10893221].
- ROCK2 changes the state of CDC42, PARD6A, PRKCZ [PMID 18267089]; ETV5, EZR, RDX [PMID 1643657, 8858161, 9265657, 9456324, 18941185]; LIMK1 [PMID 10652353, 11018042, 12034774, 12123613, 12778124, 15866889 and 1 more]; LIMK2 [PMID 10652353, 11018042, 11171090, 12034774, 12123613, 12778124 and 12 more]; MSN [PMID 1643657, 8858161, 9265657, 9456324, 16601072, 18941185]; PIP5K1A, PIP5K1B, PIP5K1C [PMID 9529607, 10744700, 11877391, 14681219]; PTEN [PMID 15793569]; SLC9A1 [PMID 9707430, 12397581, 25578862, 27555478]; SLC9A3 [PMID 8617878, 10893221].
- CDC42 controls phosphorylation of MAPK8 [PMID 7600581, 7600582, 7652575, 8805275, 8878481, 8910292 and 43 more].
- CIT controls phosphorylation of MYL2 [PMID 12802051].
- Each of LIMK1, LIMK2 controls phosphorylation of CFL1 [PMID 8824278, 10436159, 10559936, 10613909, 10644754, 11018042 and 110 more].
- MAP2K3 controls phosphorylation of MAPK12 [PMID 9790884, 11238375, 11460167, 12217523, 12620219, 14665666 and 3 more].
- MAP2K4 controls phosphorylation of MAPK8 [PMID 7600581, 7600582, 7652575, 7839144, 7992057, 8137421 and 301 more].
- MAP2K6 controls phosphorylation of MAPK12 [PMID 7693711, 8633070, 8663524, 9430721, 9790884, 10066767 and 39 more]; MAPK8 [PMID 7600581, 7600582, 7652575, 8805275, 8910292, 9108083 and 23 more].
- MAPK12 controls phosphorylation of ATF2 [PMID 7535770, 7737129, 7737130, 7824938, 9317150, 9670022 and 70 more].
- MAPK8 controls phosphorylation of ATF2 [PMID 7535770, 7737129, 7737130, 7824938, 9169478, 9317150 and 81 more]; JUN [PMID 1496019, 1922387, 7600582, 7652575, 7737130, 7744008 and 188 more].
- PKN1 controls phosphorylation of MAP2K3, MAP2K6 [PMID 7592586, 11175814, 11238375, 11304531, 11309380, 12213961 and 4 more].
- PPP1R12A controls phosphorylation of MYL2 [PMID 8662509, 8702756, 11307824, 14528298, 19625450].
- RHOA controls phosphorylation of CDKN1B [PMID 9920882]; MAPK8 [PMID 7600581, 7600582, 7652575, 8805275, 8910292, 9108083 and 18 more].
- ROCK1 controls phosphorylation of F2RL2 [PMID 18267089]; MAP2K4 [PMID 7600582, 7992057, 8910292, 9305638, 9889102, 10385525 and 7 more]; MYL2 [PMID 8662509, 8702756, 11307824, 14528298, 19625450]; PPP1R12A [PMID 8662509, 9354661, 10579722, 10926869, 11331307, 11384979 and 72 more]; SH3GL2 [PMID 16164598].
- ROCK2 controls phosphorylation of F2RL2 [PMID 18267089]; MAP2K4 [PMID 7600582, 7992057, 8910292, 9305638, 9889102, 10385525 and 7 more]; MYL2 [PMID 8662509, 8702756, 11307824, 14528298, 19625450, 19764811 and 2 more]; PPP1R12A [PMID 8662509, 9354661, 10579722, 11331307, 11384979, 11719507 and 61 more]; SH3GL2 [PMID 16164598].
- ATF2 controls expression of JUN [PMID 7737130, 8382609, 9436983, 12052888, 15068801, 16511568 and 2 more].
- MRTFA controls expression of CCN1 [PMID 12732141, 12899698]; FOS [PMID 7600583, 9294169, 9351440, 9710582, 15068801, 15170389]; ITGB1 [PMID 19350017]; SRF [PMID 7600583, 11342553, 12732141]; VCL [PMID 10428028, 11342553, 12732141].
- SCAI controls expression of ITGB1 [PMID 19350017].
- SRF controls expression of CCN1 [PMID 12732141, 12899698]; FOS [PMID 1310326, 7588619, 7600583, 7889942, 8007980, 8262053 and 15 more]; ITGB1 [PMID 19350017]; VCL [PMID 10428028, 11342553, 12732141].
- PIP5K1A catalyses a step that precedes the step catalysed by HRAS [PMID 1652056, 7982920, 8052307, 8632828, 9029085, 9307042 and 25 more]; PTEN [PMID 1652056, 1654322, 7982920, 8052307, 8128219, 8632828 and 47 more].
- Each of PIP5K1B, PIP5K1C catalyses a step that precedes the step catalysed by HRAS [PMID 1652056, 7982920, 8052307, 8632828, 9029085, 9307042 and 30 more]; PTEN [PMID 1652056, 1654322, 7982920, 8052307, 8128219, 8632828 and 52 more].
- Found in complexes with one another: CDC42, F2RL2, PARD6A, PRKCZ [PMID 14681455, 18005931].
- Found in complexes with one another: MRTFA, SCAI, SRF.
- Found in complexes with one another: ACTA1, MRTFA.
- Found in complexes with one another: ATF2, JUN [PMID 14681455, 20102225, 23661758, 28186491, 31799611].
- Found in complexes with one another: TLN1, VCL [PMID 11113628, 14681455, 18056416, 29045864, 29069646].

Genes (64): ACTA1, ARF6, ATF2, CCN1, CDC42, CDKN1B, CFL1, CIT, DIAPH1, DVL1, DVL2, DVL3, ETV5, EZR, F2RL2, FOS, FZD5, HRAS, INS, IQSEC1, ITGAV, ITGB1, ITGB3, JUN, LIMK1, LIMK2, LRP6, MAP2K3, MAP2K4, MAP2K6, MAPK12, MAPK8, MRTFA, MSN, MYL2, PARD6A, PIP5K1A, PIP5K1B, PIP5K1C, PKN1, PKN2, PLD1, PLD2, PPP1R12A, PRKCZ, PSD, PTEN, RDX, RHOA, ROCK1, ROCK2, RRAS, SCAI, SDC1, SDC2, SDCBP, SH3GL2, SLC9A1, SLC9A3, SRF, TLN1, VCL, WASL, WNT3A
Small molecules (3): Ca ++; GTP; sphingosine 1-phosphate

Pathway: RhoA signaling pathway